1-hexadecanoyl-sn-glycero-3-phosphoethanolamine + (9Z,12Z)-octadecadienoyl-CoA = 1-hexadecanoyl-2-(9Z,12Z-octadecadienoyl)-sn-glycero-3-phosphoethanolamine + CoA
Rhea reaction RHEA:36019

Left side:
- 1-hexadecanoyl-sn-glycero-3-phosphoethanolamine [1-hexadecanoyl-sn-glycero-3-phosphoethanolamine zwitterion]: CHEBI:73004; formula C21H44NO7P, charge 0; SMILES CCCCCCCCCCCCCCCC(=O)OC[C@@H](O)COP(=O)([O-])OCC[NH3+]
- (9Z,12Z)-octadecadienoyl-CoA [linoleoyl-CoA(4−)]: CHEBI:57383; formula C39H62N7O17P3S, charge -4; SMILES CCCCC/C=C\C/C=C\CCCCCCCC(=O)SCCNC(=O)CCNC(=O)[C@H](O)C(C)(C)COP(=O)([O-])OP(=O)([O-])OC[C@H]1O[C@@H](n2cnc3c(N)ncnc32)[C@H](O)[C@@H]1OP(=O)([O-])[O-]
Right side:
- 1-hexadecanoyl-2-(9Z,12Z-octadecadienoyl)-sn-glycero-3-phosphoethanolamine [1-hexadecanoyl-2-(9Z,12Z-octadecadienoyl)-sn-glycero-3-phosphoethanolamine zwitterion]: CHEBI:73008; formula C39H74NO8P, charge 0; SMILES CCCCC/C=C\C/C=C\CCCCCCCC(=O)O[C@H](COC(=O)CCCCCCCCCCCCCCC)COP(=O)([O-])OCC[NH3+]
- CoA [coenzyme A(4−)]: CHEBI:57287; formula C21H32N7O16P3S, charge -4; SMILES CC(C)(COP(=O)([O-])OP(=O)([O-])OC[C@H]1O[C@@H](n2cnc3c(N)ncnc32)[C@H](O)[C@@H]1OP(=O)([O-])[O-])[C@@H](O)C(=O)NCCC(=O)NCCS
Reaction SMILES (left to right): CCCCCCCCCCCCCCCC(=O)OC[C@@H](O)COP(=O)([O-])OCC[NH3+].CCCCC/C=C\C/C=C\CCCCCCCC(=O)SCCNC(=O)CCNC(=O)[C@H](O)C(C)(C)COP(=O)([O-])OP(=O)([O-])OC[C@H]1O[C@@H](N2C=NC3=C2N=CN=C3N)[C@H](O)[C@@H]1OP(=O)([O-])[O-]>>[H][C@@](COC(=O)CCCCCCCCCCCCCCC)(COP(=O)([O-])OCC[NH3+])OC(=O)CCCCCCC/C=C\C/C=C\CCCCC.CC(C)(COP(=O)([O-])OP(=O)([O-])OC[C@H]1O[C@@H](N2C=NC3=C2N=CN=C3N)[C@H](O)[C@@H]1OP(=O)([O-])[O-])[C@@H](O)C(=O)NCCC(=O)NCCS
Status: approved, chemically balanced.
Gene Ontology function: GO:0106262 1-acylglycerophosphoethanolamine O-acyltransferase activity
Specific form of: a 1-acyl-sn-glycero-3-phosphoethanolamine + an acyl-CoA = a 1,2-diacyl-sn-glycero-3-phosphoethanolamine + CoA (RHEA:32995)

Enzymes curated in Swiss-Prot (1 proteins, 1 organisms):
- Drosophila melanogaster (Fruit fly): oys, Lysophospholipid acyltransferase 6 (Q6NN55; physiological direction left-to-right; experimental; PMID:19864461)

Literature: PMID:18772128, PMID:18287005, PMID:19864461
